Target: CHEBI:15996+CHEBI:16635+EIF2S1+EIF2S2+EIF2S3
Organism: Homo sapiens
Identifier: complex of CHEBI:15996_CHEBI:16635_P05198_P20042_P41091

Regulation collected from pathway and interaction resources:
EIF1AX (Eukaryotic translation initiation factor 1A, X-chromosomal) activates CHEBI:15996+CHEBI:16635+EIF2S1+EIF2S2+EIF2S3 [SIGNOR; PMID 12514125]
EIF1AY (Eukaryotic translation initiation factor 1A, Y-chromosomal) activates CHEBI:15996+CHEBI:16635+EIF2S1+EIF2S2+EIF2S3 [SIGNOR; PMID 12514125]
EIF2B1 (Translation initiation factor eIF2B subunit alpha) activates CHEBI:15996+CHEBI:16635+EIF2S1+EIF2S2+EIF2S3 [SIGNOR; PMID 15054402]
EIF2B2 (Translation initiation factor eIF2B subunit beta) activates CHEBI:15996+CHEBI:16635+EIF2S1+EIF2S2+EIF2S3 [SIGNOR; PMID 15054402]
EIF2B3 (Translation initiation factor eIF2B subunit gamma) activates CHEBI:15996+CHEBI:16635+EIF2S1+EIF2S2+EIF2S3 [SIGNOR; PMID 15054402]
EIF2B4 (Translation initiation factor eIF2B subunit delta) activates CHEBI:15996+CHEBI:16635+EIF2S1+EIF2S2+EIF2S3 [SIGNOR; PMID 15054402]
EIF2B5 (Translation initiation factor eIF2B subunit epsilon) activates CHEBI:15996+CHEBI:16635+EIF2S1+EIF2S2+EIF2S3 [SIGNOR; PMID 15054402]
EIF3A+EIF3B+EIF3C+EIF3D+EIF3E+EIF3F+EIF3G+EIF3H+EIF3I+EIF3J+EIF3K+EIF3L+EIF3M complex activates CHEBI:15996+CHEBI:16635+EIF2S1+EIF2S2+EIF2S3 [SIGNOR; PMID 17581632]